MNXR175189: xenobiotic-transporting ATPase

Reaction: H(+) (MNXM1) [side 1] + ADP (MNXM40333) [side 1] + hygromycin B (MNXM732871) [side 2] + phosphate (MNXM9) [side 1] = ATP (MNXM3) [side 1] + hygromycin B (MNXM732871) [side 1] + H2O (WATER) [side 1]
Mass and charge balanced. Transport between compartments.
Compounds:
- H(+) (MNXM1; mnx:PROTON), H, charge 1, SMILES [H+]
- ADP (MNXM40333; chebi:456216), C10H12N5O10P2, charge -3, SMILES NC1=NC=NC2=C1N=CN2[C@@H]1O[C@H](COP(=O)([O-])OP(=O)([O-])[O-])[C@@H](O)[C@H]1O
- hygromycin B (MNXM732871; metacycM:HYGROMYCIN-B), C20H40N3O13, charge 3, SMILES C[NH2+][C@H]1C[C@@H]([NH3+])[C@H](O)[C@@H](O[C@@H]2O[C@H](CO)[C@H](O)[C@@H]3OC4(O[C@H]23)O[C@H]([C@H]([NH3+])CO)[C@H](O)[C@H](O)[C@H]4O)[C@@H]1O
- phosphate (MNXM9; chebi:43474), HO4P, charge -2, SMILES [H]OP(=O)([O-])[O-]
- ATP (MNXM3; chebi:30616), C10H12N5O13P3, charge -4, SMILES NC1=NC=NC2=C1N=CN2[C@@H]1O[C@H](COP(=O)([O-])OP(=O)([O-])OP(=O)([O-])[O-])[C@@H](O)[C@H]1O
- H2O (WATER; mnx:WATER), H2O, charge 0, SMILES [H]O[H]
EC numbers: 3.6.3.44 (Transferred entry: 7.6.2.2)

The same reaction in each source database:
- ModelSEED rxn18887 (xenobiotic-transporting ATPase; 3.6.3.44-RXN.ce.metaexp.HYGROMYCIN-B_HYGROMYCIN-B; ATP phosphohydrolase (steroid-exporting); ATP phosphohydrolase (xenobiotic-exporting); MDR protein; P-glycoprotein; PDR protein; multidrug-resistance protein; pleiotropic-drug-resistance protein; steroid-transporting ATPase): H2O [inside] + ATP [inside] + Hygromycin B [inside] = ADP [inside] + Phosphate [inside] + H+ [inside] + Hygromycin B [outside]
